Organism: Mycobacterium bovis (strain ATCC BAA-935 / AF2122/97)

Member: Peroxynitrite isomerase 2, gene BQ2027_MB0836C, UniProt Q7U178, EC 5.99.-.-
  peroxynitrite => nitrate [RHEA:63116]
  Cofactors: heme b
  Evidence for the pathway: by sequence model
Member: Peroxynitrite isomerase 1, gene BQ2027_MB2736C, UniProt Q7TY17, EC 5.99.-.-
  peroxynitrite => nitrate [RHEA:63116]
  Cofactors: heme b
  Function: Heme-binding protein able to scavenge peroxynitrite and to protect free L-tyrosine against peroxynitrite-mediated nitration, by acting as a peroxynitrite isomerase that converts peroxynitrite to nitrate. Therefore, this protein likely plays a role in peroxynitrite sensing and in the detoxification of reactive nitrogen and oxygen species (RNS and ROS, respectively). Is able to bind nitric oxide (NO) in vitro, but may act as a sensor of peroxynitrite levels in vivo.
  Evidence for the pathway: by sequence model

Pathway: Nitrogen metabolism in Mycobacterium bovis (strain ATCC BAA-935 / AF2122/97).
